MRPS6 (Homo sapiens): relations recorded in Comparative Toxicogenomics Database
Pathway Commons computed the links between genes from records about chemicals. Many just mean that two genes share a chemical or a treatment in the cited papers.

MRPS6 has its expression controlled by INS [PMID 28628672]; PIK3CA [PMID 20453058].
MRPS6 has its state changed by OGA.
MRPS6 is affected by 1-chloro-2,4-dinitrobenzene [PMID 17374397]; 2-methylcholine [PMID 21179406]; 3-isobutyl-1-methyl-7H-xanthine [PMID 28628672]; 4,4'-sulfonyldiphenol [PMID 28628672]; 4-(ethoxymethylene)-2-phenyloxazol-5-one [PMID 17374397]; CGP 52608 [PMID 28238834]; Gold [PMID 25523186]; Resveratrol [PMID 19167446]; Vitamin E [PMID 19244175]; Zinc deficiency [PMID 18593933]; acrolein [PMID 32699268]; acrylamide [PMID 32763439]; alpha-pinene [PMID 32699268]; aristolochic acid A [PMID 33212167]; arsenite(3-) [PMID 23974009]; atrazine [PMID 22378314]; benzo[a]pyrene [PMID 19770486, 20106945, 21632981, 22228805, 27901495]; bisphenol A [PMID 29275510, 32145629]; calcitriol [PMID 16002434]; chloropicrin [PMID 26352163]; cisplatin [PMID 27392435]; copper(II) sulfate [PMID 19549813]; coumestrol [PMID 19167446]; cyclosporin A [PMID 20106945]; deguelin [PMID 33512557].
MRPS6 is affected by dexamethasone [PMID 28628672]; enzyme inhibitor [PMID 23301498]; indometacin [PMID 28628672]; levonorgestrel [PMID 19074003]; lipopolysaccharide [PMID 31059760]; nickel dichloride [PMID 17312168]; nickel sulfate [PMID 17374397]; ozone [PMID 32699268]; paracetamol [PMID 21420995, 31059760]; phenobarbital [PMID 19159669]; progesterone [PMID 18037150]; quercetin [PMID 21632981]; rotenone [PMID 33512557]; sunitinib [PMID 31533062]; testosterone enanthate [PMID 17440010]; testosterone undecanoate [PMID 19074003]; thapsigargin [PMID 22378314]; tris(2-butoxyethyl) phosphate [PMID 29024780]; tunicamycin [PMID 22378314]; urethane [PMID 28818685]; valproic acid [PMID 25979313, 29154799]; volatile organic compound [PMID 32699268].
MRPS6 is in a complex with RORA.